cd40 (ZFIN:ZDB-GENE-090313-95)
Organism: Danio rerio
Type: Gene Ontology causal activity model

Annotated activities:
- cd40 has CD154 receptor binding [direct assay: PMID 19494299]
- cd40 acts causally upstream of or within TRIF-dependent toll-like receptor signaling pathway [mutant phenotype: PMID 22345667]
Other statements:
- cd40 (located in external side of plasma membrane) [direct assay: PMID 19494299]